Curated chemical-gene interactions, Comparative Toxicogenomics Database
Organism: organism not stated

Effects on cell and tissue processes:
- the compound results in decreased sialylation, in Blood Platelets (PMID 34519865)

Compound: stejnulxin protein, Trimeresurus stejnegeri (MeSH C487488)
